Uncharacterized protease YdcP (ydcP, b1435, UniProt P76104)

Organism: Escherichia coli K-12 MG1655
General function: peptidase activity

Gene Ontology:
Function: peptidase activity